# Feline leukemia virus subgroup C receptor-related protein 1 (gene FLVCR1, UniProt Q9Y5Y0, HMDBP02314, locus 1q32.3); also called Feline leukemia virus subgroup C receptor, hFLVCR

Organism: Homo sapiens
Location: Cell membrane; Multi-pass membrane protein
General function: Involved in transmembrane transport
Specific function: Exports cytoplasmic heme. May be required to protect developing erythroid cells from heme toxicity. Causes susceptibility to FeLV-C in vitro
Domains: MFS_1 (PF07690)

## Associated metabolites
Heme

## Gene Ontology
Process: transmembrane transport; transport; establishment of localization

## References
PMID 14702039, PMID 15489334, PMID 19690332, PMID 19413330, PMID 10400745, PMID 11943475, PMID 15369674